Source: MetaCyc pathway diagram

Processes:
1. ATP + coenzyme A + oleate => oleoyl-CoA + diphosphate + AMP
   catalysed by: long-chain acyl-CoA synthetase 9 [plastid envelope]; long-chain-fatty-acid--CoA ligase 1; medium-chain acyl-CoA synthetase [peroxisomal membrane]
2. 2 a ferrocytochrome b5 + 2 H+ + oleoyl-CoA + O2 => 2 a ferricytochrome b5 + linoleoyl-CoA + 2 H2O
   catalysed by: oleoyl-CoA 12-desaturase [endoplasmic reticulum membrane]

Pathway name: linoleate biosynthesis II (animals)

Identifier: PWY-6001
